CERK (Ceramide kinase, Q8TCT0), Homo sapiens
============================================

Lipid metabolism enzyme curated in SwissLipids (SLP:000001354). Curated reactions: 4.

1. N-(hexanoyl)-sphing-4-enine + ATP => ADP + N-(hexanoyl)-sphing-4-enine-1-phosphate + H+ (RHEA:43313)
2. N-(acetyl)-sphing-4-enine + ATP => H+ + N-(acetyl)-sphing-4-enine-1-phosphate + ADP (RHEA:47905)
3. ATP + N-(hexadecanoyl)-sphing-4-enine => H+ + N-(hexadecanoyl)-sphing-4-enine-1-phosphate + ADP (RHEA:46341)
4. N-(hexanoyl)-4-hydroxysphinganine + ATP => ADP + N-(hexanoyl)-4-hydroxysphinganine-1-phosphate + H+ (RHEA:47917)